neurosporene biosynthesis

Source: MetaCyc pathway diagram

Processes:
1. 2 GGPP => prephytoene diphosphate + diphosphate
   catalysed by: CrtB; GRMZM2G300348; chloroplastic phytoene synthase [thylakoid membrane]; phytoene synthase
2. prephytoene diphosphate => diphosphate + 15-cis-phytoene
   catalysed by: CrtB; GRMZM2G300348; chloroplastic phytoene synthase [thylakoid membrane]; phytoene synthase
3. A + 15-cis-phytoene => all-trans phytofluene + A(H2)
   catalysed by: CrtI (needs or is activated by FAD) (inhibited by diphenylamine); CrtI; NCU00552
4. A + all-trans phytofluene => A(H2) + all-trans-ζ-carotene
   catalysed by: CrtI; CrtI (needs or is activated by FAD) (inhibited by diphenylamine); NCU00552
5. all-trans-ζ-carotene + A => all-trans neurosporene + A(H2)
   catalysed by: CrtI (needs or is activated by FAD) (inhibited by diphenylamine); CrtI; CarC; NCU00552

Identifier: PWY-6287
